Regulator: MYBL1 (MYB proto-oncogene like 1)
Species: Homo sapiens
Database: CollecTRI2
Regulator class: DNA-binding transcription factor
Content: signed links from curated resources and from text mining of abstracts (ExTRI2); counts in brackets are statements of an increase or a decrease

Activated targets (13):
- PECAM1 (platelet and endothelial cell adhesion molecule 1): ExTRI2; PMID 35987690
- TCFL5 (transcription factor like 5): ExTRI2; PMID 36241367, 36395073
- RFX2 (regulatory factor X2): ExTRI2; PMID 20003220
- MYC (MYC proto-oncogene, bHLH transcription factor): ExTRI2, NTNU Curated (2 up, 0 down); PMID 10910917, 9111313, 9312094
- SYCP1 (synaptonemal complex protein 1): ExTRI2; PMID 32585553
- PDHA2 (pyruvate dehydrogenase E1 subunit alpha 2): ExTRI2; PMID 21998171
- PGK2 (phosphoglycerate kinase 2): ExTRI2; PMID 21998171
- PIWIL1 (piwi like RNA-mediated gene silencing 1): ExTRI2; PMID 23523368
- CDH1 (cadherin 1): ExTRI2; PMID 26361354
- ANGPT2 (angiopoietin 2): ExTRI2 (3 up, 0 down); PMID 35987690
- BCL2 (BCL2 apoptosis regulator): ExTRI2, TFactS (5 up, 0 down); PMID 10692454, 12970736
- GATA1 (GATA binding protein 1): NTNU Curated; PMID 8806693
- LDHC (lactate dehydrogenase C): ExTRI2 (2 up, 0 down); PMID 21998171

Repressed targets (2):
- MYB (MYB proto-oncogene, transcription factor): ExTRI2 (1 up, 1 down); PMID 9111313, 9210395
- TWIST1 (twist family bHLH transcription factor 1): ExTRI2; PMID 32637581

Targets with no sign in the literature, given a positive sign by the database's default rules (7):
- CD34 (CD34 molecule): ExTRI2; PMID 7987850
- EZH2 (enhancer of zeste 2 polycomb repressive complex 2 subunit): ExTRI2; PMID 30522506
- DHRS2 (dehydrogenase/reductase 2): ExTRI2, TRRUST, TFactS, NTNU Curated, DoRothEA_A; PMID 15105423
- MIMT1 (MER1 repeat containing imprinted transcript 1): ExTRI2; PMID 15105423, 7987850
- SOX30 (SRY-box transcription factor 30): ExTRI2; PMID 29848638
- NUCLEOLIN (nucleolin multifunctional protein): TRRUST, TFactS, DoRothEA_A; PMID 10660576
- TSC22D3 (TSC22 domain family member 3): ExTRI2, TFactS; PMID 15105423
